MNXR174884: ATP phosphohydrolase (disaccharide-importing)

Reaction: fagopyritol B2 (MNXM11546) [side 1] + H(+) (MNXM1) [side 1] + ADP (MNXM40333) [side 1] + phosphate (MNXM9) [side 1] = fagopyritol B2 (MNXM11546) [side 2] + ATP (MNXM3) [side 1] + H2O (WATER) [side 1]
Mass and charge balanced. Transport between compartments.
Compounds:
- fagopyritol B2 (MNXM11546; metacycM:CPD-8254), C18H32O16, charge 0, SMILES OC[C@H]1O[C@H](OC[C@H]2O[C@H](O[C@H]3[C@@H](O)[C@H](O)[C@H](O)[C@@H](O)[C@@H]3O)[C@H](O)[C@@H](O)[C@H]2O)[C@H](O)[C@@H](O)[C@H]1O
- H(+) (MNXM1; mnx:PROTON), H, charge 1, SMILES [H+]
- ADP (MNXM40333; chebi:456216), C10H12N5O10P2, charge -3, SMILES NC1=NC=NC2=C1N=CN2[C@@H]1O[C@H](COP(=O)([O-])OP(=O)([O-])[O-])[C@@H](O)[C@H]1O
- phosphate (MNXM9; chebi:43474), HO4P, charge -2, SMILES [H]OP(=O)([O-])[O-]
- ATP (MNXM3; chebi:30616), C10H12N5O13P3, charge -4, SMILES NC1=NC=NC2=C1N=CN2[C@@H]1O[C@H](COP(=O)([O-])OP(=O)([O-])OP(=O)([O-])[O-])[C@@H](O)[C@H]1O
- H2O (WATER; mnx:WATER), H2O, charge 0, SMILES [H]O[H]
EC numbers: 3.6.3.18 (Transferred entry: 7.5.2.2)

The same reaction in each source database:
- ModelSEED rxn18565 (ATP phosphohydrolase (disaccharide-importing); 3.6.3.18-RXN.ce.metaexp.CPD-8254_CPD-8254; oligosaccharide-transporting ATPase): H2O [inside] + ATP [inside] + O-alpha-D-galactopyranosyl-(1->6)-O-alpha-D-galactopyranosyl-(1->2)-1D-chiro-inositol [outside] = ADP [inside] + Phosphate [inside] + H+ [inside] + O-alpha-D-galactopyranosyl-(1->6)-O-alpha-D-galactopyranosyl-(1->2)-1D-chiro-inositol [inside]
